Ribosome Biogenesis
KEGG BRITE hierarchy ko03009

Eukaryotic type:
Sno RNPs
  Box C/D snoRNPs
    K14563 NOP1, FBL; rRNA 2'-O-methyltransferase fibrillarin [EC:2.1.1.-]
    K14564 NOP56; nucleolar protein 56
    K14565 NOP58; nucleolar protein 58
    K12845 SNU13, NHP2L; U4/U6 small nuclear ribonucleoprotein SNU13
    K27833 ZNHIT6; box C/D snoRNA protein 1
  Box H/ACA snoRNPs
    K11131 DKC1, NOLA4, CBF5; H/ACA ribonucleoprotein complex subunit 4 [EC:5.4.99.-]
    K11128 GAR1, NOLA1; H/ACA ribonucleoprotein complex subunit 1
    K11129 NHP2, NOLA2; H/ACA ribonucleoprotein complex subunit 2
    K11130 NOP10, NOLA3; H/ACA ribonucleoprotein complex subunit 3
    K14763 NAF1; H/ACA ribonucleoprotein complex non-core subunit NAF1
    K14764 SHQ1; protein SHQ1
90S particles
  U3 small nucleolar RNA-associated proteins
    K14560 IMP3; U3 small nucleolar ribonucleoprotein protein IMP3
    K14561 IMP4; U3 small nucleolar ribonucleoprotein protein IMP4
    K14559 MPP10; U3 small nucleolar RNA-associated protein MPP10
    K14765 NGDN, LCP5; U3 small nucleolar ribonucleoprotein protein LCP5
    K14545 RRP7; ribosomal RNA-processing protein 7
    K14558 PWP2, UTP1; periodic tryptophan protein 2
    K14766 NOP14, UTP2; nucleolar protein 14
    K14767 UTP3, SAS10; U3 small nucleolar RNA-associated protein 3
    K14548 UTP4, CIRH1A; U3 small nucleolar RNA-associated protein 4
    K14546 UTP5, WDR43; U3 small nucleolar RNA-associated protein 5
    K14557 UTP6; U3 small nucleolar RNA-associated protein 6
    K14768 UTP7, WDR46; U3 small nucleolar RNA-associated protein 7
    K14547 UTP8; U3 small nucleolar RNA-associated protein 8
    K14551 UTP9; U3 small nucleolar RNA-associated protein 9
    K14550 UTP10, HEATR1; U3 small nucleolar RNA-associated protein 10
    K14769 UTP11; U3 small nucleolar RNA-associated protein 11
    K14556 DIP2, UTP12, WDR3; U3 small nucleolar RNA-associated protein 12
    K14555 UTP13, TBL3; U3 small nucleolar RNA-associated protein 13
    K14567 UTP14; U3 small nucleolar RNA-associated protein 14
    K14549 UTP15; U3 small nucleolar RNA-associated protein 15
    K27687 NOL7; U3 small nucleolar RNA-associated protein NOL7
    K14770 BUD21, UTP16; U3 small nucleolar RNA-associated protein 16
    K14552 NAN1, UTP17, WDR75; NET1-associated nuclear protein 1 (U3 small nucleolar RNA-associated protein 17)
    K14553 UTP18; U3 small nucleolar RNA-associated protein 18
    K14771 NOC4, UTP19; U3 small nucleolar RNA-associated protein 19
    K14772 UTP20; U3 small nucleolar RNA-associated protein 20
    K14554 UTP21, WDR36; U3 small nucleolar RNA-associated protein 21
    K14544 UTP22, NOL6; U3 small nucleolar RNA-associated protein 22
    K14773 UTP23; U3 small nucleolar RNA-associated protein 23
    K14566 UTP24, FCF1; U3 small nucleolar RNA-associated protein 24
    K14774 UTP25, DEF; U3 small nucleolar RNA-associated protein 25
    K14775 UTP30, RSL1D1; ribosome biogenesis protein UTP30
  Helicases
    K14776 DDX10, DBP4; ATP-dependent RNA helicase DDX10/DBP4 [EC:5.6.2.7]
    K13179 DDX18, HAS1; ATP-dependent RNA helicase DDX18/HAS1 [EC:5.6.2.7]
    K14777 DDX47, RRP3; ATP-dependent RNA helicase DDX47/RRP3 [EC:5.6.2.7]
    K14778 DDX49, DBP8; ATP-dependent RNA helicase DDX49/DBP8 [EC:5.6.2.7]
    K14779 DDX52, ROK1; ATP-dependent RNA helicase DDX52/ROK1 [EC:5.6.2.7]
    K12820 DHX15, PRP43; pre-mRNA-splicing factor ATP-dependent RNA helicase DHX15/PRP43 [EC:5.6.2.6]
    K14780 DHX37, DHR1; ATP-dependent RNA helicase DHX37/DHR1 [EC:5.6.2.6]
    K14781 DHR2; ATP-dependent RNA helicase DHR2 [EC:5.6.2.6]
    K13025 EIF4A3, FAL1; ATP-dependent RNA helicase [EC:5.6.2.7]
  GTPases
    K14569 BMS1; ribosome biogenesis protein BMS1
  RNases
    K03685 rnc, DROSHA, RNT1; ribonuclease III [EC:3.1.26.3]
    K18327 REXO4, REX4; RNA exonuclease 4 [EC:3.1.-.-]
    K18328 DBR1; lariat debranching enzyme [EC:3.1.-.-]
  Kinases
    K03097 CSNK2A; casein kinase II subunit alpha [EC:2.7.11.1]
    K03115 CSNK2B; casein kinase II subunit beta
  Other 90S particles
    K14782 AATF, BFR2; protein AATF/BFR2
    K14783 CIC1, NSA3; proteasome-interacting protein CIC1
    K14784 CMS1; protein CMS1
    K14568 EMG1, NEP1; rRNA small subunit pseudouridine methyltransferase Nep1 [EC:2.1.1.260]
    K14785 ESF2, ABT1; ESF2/ABP1 family protein
    K14786 KRI1; protein KRI1
    K06961 KRR1; ribosomal RNA assembly protein
    K28798 FSAF1, FAF1; 40S small subunit processome assembly factor 1
    K14787 MRD1, RBM19; multiple RNA-binding domain-containing protein 1
    K14521 NAT10, KRE33; N-acetyltransferase 10 [EC:2.3.1.-]
    K11294 NCL, NSR1; nucleolin
    K14788 NOL10, ENP2; ribosome biogenesis protein ENP2
    K14789 NOP6; nucleolar protein 6
    K14790 NOP9; nucleolar protein 9
    K11135 PINX1; Pin2-interacting protein X1
    K14791 PWP1; periodic tryptophan protein 1
    K11108 RCL1; RNA 3'-terminal phosphate cyclase-like protein
    K14792 RRP5, PDCD11; rRNA biogenesis protein RRP5
    K14793 RRP9; ribosomal RNA-processing protein 9
    K14794 RRP12; ribosomal RNA-processing protein 12
    K14795 RRP36; ribosomal RNA-processing protein 36
    K14562 TCOF1; Treacher Collins syndrome protein
    K14796 TMA23; nucleolar protein TMA23
    K11806 DCAF13, WDSOF1; DDB1- and CUL4-associated factor 13
Pre-40S particles
  Kinases
    K14758 HRR25; casein kinase I homolog HRR25 [EC:2.7.11.1]
    K07178 RIOK1; RIO kinase 1 [EC:2.7.11.1]
    K07179 RIOK2; RIO kinase 2 [EC:2.7.11.1]
  Export and cytoplasmic maturation factors
    K14191 DIM1; 18S rRNA (adenine1779-N6/adenine1780-N6)-dimethyltransferase [EC:2.1.1.183]
    K19306 BUD23; 18S rRNA (guanine1575-N7)-methyltransferase [EC:2.1.1.309]
    K24418 METTL5; rRNA N6-adenosine-methyltransferase METTL5
    K14797 ENP1, BYSL; essential nuclear protein 1
    K14798 LTV1; protein LTV1
    K11883 NOB1; RNA-binding protein NOB1
    K11884 PNO1, DIM2; RNA-binding protein PNO1
    K07936 RAN; GTP-binding nuclear protein Ran
    K18532 AK6, FAP7; adenylate kinase [EC:2.7.4.3]
    K14799 TSR1; pre-rRNA-processing protein TSR1
    K14800 TSR2; pre-rRNA-processing protein TSR2
    K09140 TSR3; rRNA small subunit aminocarboxypropyltransferase [EC:2.5.1.157]
    K14801 TSR4; pre-rRNA-processing protein TSR4
    K26536 RPS19BP1; active regulator of SIRT1
    K14290 XPO1, CRM1; exportin-1
    K14293 KPNB1, IPO1; importin subunit beta-1
    K18752 TNPO1, IPO2, KPNB2; transportin-1
    K20221 IPO4, RANBP4; importin-4
    K20222 IPO5, KPNB3, RANBP5; importin-5
    K20223 IPO7, RANBP7; importin-7
    K20224 IPO9, RANBP9; importin-9
  Other pre-40S particles
    K14802 DRS2, ATP8A; phospholipid-transporting ATPase [EC:7.6.2.1]
    K03245 EIF3J; translation initiation factor 3 subunit J
    K14803 PTC2_3; protein phosphatase PTC2/3 [EC:3.1.3.16]
    K14804 SLX9; ribosome biogenesis protein SLX9
    K06174 ABCE1, Rli1; ATP-binding cassette, sub-family E, member 1
    K28792 DNTTIP2, FCF2; deoxynucleotidyltransferase terminal-interacting protein 2
    K28798 FSAF1, FAF1; 40S small subunit processome assembly factor 1
Pre-60S particles
  Helicases
    K12823 DDX5, DBP2; ATP-dependent RNA helicase DDX5/DBP2 [EC:5.6.2.7]
    K13179 DDX18, HAS1; ATP-dependent RNA helicase DDX18/HAS1 [EC:5.6.2.7]
    K16911 DDX21; ATP-dependent RNA helicase DDX21 [EC:5.6.2.7]
    K14805 DDX24, MAK5; ATP-dependent RNA helicase DDX24/MAK5 [EC:5.6.2.7]
    K13181 DDX27, DRS1; ATP-dependent RNA helicase DDX27 [EC:5.6.2.7]
    K14806 DDX31, DBP7; ATP-dependent RNA helicase DDX31/DBP7 [EC:5.6.2.7]
    K14807 DDX51, DBP6; ATP-dependent RNA helicase DDX51/DBP6 [EC:5.6.2.7]
    K14808 DDX54, DBP10; ATP-dependent RNA helicase DDX54/DBP10 [EC:5.6.2.7]
    K14809 DDX55, SPB4; ATP-dependent RNA helicase DDX55/SPB4 [EC:5.6.2.7]
    K14810 DDX56, DBP9; ATP-dependent RNA helicase DDX56/DBP9 [EC:5.6.2.7]
    K14811 DBP3; ATP-dependent RNA helicase DBP3 [EC:5.6.2.7]
    K12598 MTR4, SKIV2L2; ATP-dependent RNA helicase DOB1 [EC:5.6.2.6]
  GTPases
    K14538 NUG1, GNL3; nuclear GTP-binding protein
    K14537 NUG2, GNL2; nuclear GTP-binding protein
    K06943 NOG1; nucleolar GTP-binding protein
    K14539 LSG1; large subunit GTPase 1 [EC:3.6.1.-]
    K14536 RIA1; ribosome assembly protein 1 [EC:3.6.5.-]
  RNases
    K14812 NGL2; RNA exonuclease NGL2 [EC:3.1.-.-]
    K13288 orn, REX2, REXO2; oligoribonuclease [EC:3.1.-.-]
    K14570 REX1, REXO1, REXO5, RNH70; RNA exonuclease [EC:3.1.-.-]
    K12618 XRN1, SEP1, KEM1; 5'-3' exoribonuclease 1 [EC:3.1.13.-]
    K12619 XRN2, RAT1; 5'-3' exoribonuclease 2 [EC:3.1.13.-]
    RNase MRP
      K01164 POP1; ribonuclease P/MRP protein subunit POP1 [EC:3.1.26.5]
      K14522 POP3; ribonuclease P/MRP protein subunit POP3 [EC:3.1.26.5]
      K03538 POP4, RPP29; ribonuclease P protein subunit POP4 [EC:3.1.26.5]
      K03537 POP5; ribonuclease P/MRP protein subunit POP5 [EC:3.1.26.5]
      K14524 POP6; ribonuclease P/MRP protein subunit POP6 [EC:3.1.26.5]
      K14526 POP7, RPP2; ribonuclease P/MRP protein subunit POP7 [EC:3.1.26.5]
      K14528 POP8; ribonuclease P/MRP protein subunit POP8 [EC:3.1.26.5]
      K03539 RPP1, RPP30; ribonuclease P/MRP protein subunit RPP1 [EC:3.1.26.5]
      K14527 RPP20, POP7; ribonuclease P/MRP protein subunit RPP20 [EC:3.1.26.5]
      K14525 RPP25; ribonucleases P/MRP protein subunit RPP25 [EC:3.1.26.5]
      K14523 RPP38; ribonucleases P/MRP protein subunit RPP38 [EC:3.1.26.5]
      K14530 RPP40; ribonucleases P/MRP protein subunit RPP40 [EC:3.1.26.5]
      K14532 RMP1; ribonuclease MRP protein subunit RMP1
      K14531 SNM1; ribonuclease MRP protein subunit SNM1
  Kinases
    K14758 HRR25; casein kinase I homolog HRR25 [EC:2.7.11.1]
    K06947 GRC3, NOL9; polynucleotide 5'-hydroxyl-kinase GRC3/NOL9 [EC:2.7.1.-]
  Export and cytoplasmic maturation factors
    K06185 ABCF2; ATP-binding cassette, subfamily F, member 2
    K14813 ARX1; metalloprotease ARX1 [EC:3.-.-.-]
    K14814 ALB1; ribosome biogenesis protein ALB1
    K09506 DNAJA5; DnaJ homolog subfamily A member 5
    K03264 EIF6; translation initiation factor 6
    K03283 HSPA1_6_8; heat shock 70kDa protein 1/6/8
    K26598 HSPA2; heat shock 70kDa protein 2
    K14815 MRT4; mRNA turnover protein 4
    K14543 MTR2; mRNA transport regulator MTR2
    K07562 NMD3; 60S ribosomal export protein NMD3
    K14284 NXF, TAP, MEX67; nuclear RNA export factor
    K14285 NXT1_2, P15; NTF2-related export protein 1/2
    K07936 RAN; GTP-binding nuclear protein Ran
    K14816 REI1; pre-60S factor REI1
    K14817 LOC1; 60S ribosomal subunit assembly/export protein LOC1
    K14574 SDO1, SBDS; ribosome maturation protein SDO1
    K14818 SQT1; ribosome assembly protein SQT1
    K14290 XPO1, CRM1; exportin-1
    K14293 KPNB1, IPO1; importin subunit beta-1
    K18752 TNPO1, IPO2, KPNB2; transportin-1
    K20221 IPO4, RANBP4; importin-4
    K20222 IPO5, KPNB3, RANBP5; importin-5
    K20223 IPO7, RANBP7; importin-7
    K20224 IPO9, RANBP9; importin-9
    K14819 DUSP12, YVH1; dual specificity phosphatase 12 [EC:3.1.3.16 3.1.3.48]
  55LCC heterohexameric ATPase complex
    K14575 AFG2A, DRG1, SPATA5; ATPase family gene 2 protein homolog A
    K26051 AFG2B, SPATA5L1; ATPase family gene 2 protein homolog B [EC:5.6.1.10]
    K26052 CINP; cyclin-dependent kinase 2-interacting protein
    K26053 AIRIM, C1ORF109; AFG2-interacting ribosome maturation factor
  5-FMC complex
    K14827 IPI1, TEX10; pre-rRNA-processing protein IPI1
    K14829 IPI3; pre-rRNA-processing protein IPI3
    K16912 LAS1; ribosomal biogenesis protein LAS1
    K16913 PELP1, MNAR; proline-, glutamic acid- and leucine-rich protein 1
    K08593 SENP3; sentrin-specific protease 3 [EC:3.4.22.68]
  Ribosome quality control proteins
    K22377 LTN1; E3 ubiquitin-protein ligase listerin [EC:2.3.2.27]
    K24970 TCF25, RQC1; transcription factor 25
    K24971 NEMF, RQC2; nuclear export mediator factor NEMF
    K13525 VCP, CDC48; transitional endoplasmic reticulum ATPase
    K14015 NPLOC4, NPL4; nuclear protein localization protein 4
    K14016 UFD1; ubiquitin fusion degradation protein 1
    K05969 PTRHD1; peptidyl-tRNA hydrolase PTRHD1 [EC:3.1.1.29]
    K26089 ANKZF1, VMS1; ankyrin repeat and zinc finger domain-containing protein 1
  Other pre-60S particles
    K14820 BRX1, BRIX1; ribosome biogenesis protein BRX1
    K14821 BUD20; bud site selection protein 20
    K14783 CIC1, NSA3; proteasome-interacting protein CIC1
    K14822 CGR1; rRNA-processing protein CGR1
    K14823 EBP2, EBNA1BP2; rRNA-processing protein EBP2
    K14824 ERB1, BOP1; ribosome biogenesis protein ERB1
    K14825 TMED5, ERP2, ERP4; p24 family protein gamma-2
    K14826 FPR3_4; FK506-binding nuclear protein [EC:5.2.1.8]
    K14830 MAK11, PAK1IP1; protein MAK11
    K14831 MAK16; protein MAK16
    K14832 MAK21, NOC1, CEBPZ; ribosome biogenesis protein MAK21
    K14572 MDN1, REA1; midasin
    K07565 NIP7; 60S ribosome subunit biogenesis protein NIP7
    K14833 NOC2; nucleolar complex protein 2
    K14834 NOC3; nucleolar complex protein 3
    K14835 NOP2; 25S rRNA (cytosine2870-C5)-methyltransferase [EC:2.1.1.310]
    K14573 NOP4, RBM28; nucleolar protein 4
    K14836 NOP8, NOL8, NOP132; nucleolar protein 8
    K14837 NOP12; nucleolar protein 12
    K14838 NOP15; nucleolar protein 15
    K14839 NOP16; nucleolar protein 16
    K14840 NOP53, GLTSCR2; nucleolar protein 53
    K14841 NSA1, WDR74; ribosome biogenesis protein NSA1
    K14842 NSA2; ribosome biogenesis protein NSA2
    K14843 PES1, NOP7; pescadillo
    K14844 PUF6; pumilio homology domain family member 6
    K14791 PWP1; periodic tryptophan protein 1
    K14845 RAI1, DOM3Z; RAT1-interacting protein
    K16914 RIOX1, NO66; protein-L-histidine (3S)-3-hydroxylase / [histone H3]-trimethyl-L-lysine4/36 demethylase [EC:1.14.11.79 1.14.11.67 1.14.11.69]
    K21760 RIOX2, MINA; protein-L-histidine (3S)-3-hydroxylase / [histone H3]-trimethyl-L-lysine9 demethylase [EC:1.14.11.79 1.14.11.66]
    K14828 RIX1, IPI2; pre-rRNA-processing protein RIX1
    K14571 RIX7, NVL; ribosome biogenesis ATPase
    K14846 RPF1; ribosome production factor 1
    K14847 RPF2; ribosome production factor 2
    K14848 RRB1, GRWD1; ribosome assembly protein RRB1
    K14849 RRP1; ribosomal RNA-processing protein 1
    K14850 RRP8; ribosomal RNA-processing protein 8 [EC:2.1.1.287]
    K14794 RRP12; ribosomal RNA-processing protein 12
    K14851 RRP17, NOL12; ribosomal RNA-processing protein 17
    K14852 RRS1; regulator of ribosome biosynthesis
    K14853 RSA1; ribosome assembly protein 1
    K14854 RSA3; ribosome assembly protein 3
    K14855 RSA4, NLE1; ribosome assembly protein 4
    K14856 SDA1, SDAD1; protein SDA1
    K14857 SPB1, FTSJ3; AdoMet-dependent rRNA methyltransferase SPB1 [EC:2.1.1.-]
    K14858 SRD1; pre-rRNA-processing protein SRD1
    K14859 SSF1_2; ribosome biogenesis protein SSF1/2
    K14860 TMA16; translation machinery-associated protein 16
    K14861 URB1; nucleolar pre-ribosomal-associated protein 1
    K14862 URB2; nucleolar pre-ribosomal-associated protein 2
    K14863 WDR12, YTM1; ribosome biogenesis protein
    K23308 NUFIP1; nuclear fragile X mental retardation-interacting protein 1
    K23309 ZNHIT3; zinc finger HIT domain-containing protein 3
    K28785 METTL18; protein-histidine N-methyltransferase [EC:2.1.1.85]
Other ribosome biogenesis factors
  Helicases
    K19036 IGHMBP2; ATP-dependent RNA/DNA helicase IGHMBP2 [EC:5.6.2.5 5.6.2.3]
    K17820 DHX33; ATP-dependent RNA helicase DHX33 [EC:5.6.2.6]
    K20096 DDX28; ATP-dependent RNA helicase DDX28 [EC:5.6.2.7]
    K29206 RH3; DEAD-box ATP-dependent RNA helicase 3, chloroplastic [EC:5.6.2.7]
    K29243 RH33_48; DEAD-box ATP-dependent RNA helicase 33/48 [EC:5.6.2.7]
    K29244 RH39; DEAD-box ATP-dependent RNA helicase 39 [EC:5.6.2.7]
    K29245 RH50; DEAD-box ATP-dependent RNA helicase 50 [EC:5.6.2.7]
  GTPases
    K03595 era, ERAL1; GTPase
    K19828 MTG1; mitochondrial GTPase 1
    K03979 obgE, cgtA, MTG2; GTPase [EC:3.6.5.-]
    K19829 GEP3, MTG3; genetic interactor of prohibitins 3, mitochondrial
  Methyltransferases
    K21970 NSUN4; 5-methylcytosine rRNA methyltransferase NSUN4 [EC:2.1.1.-]
    K15264 NSUN5, WBSCR20, RCM1; 25S rRNA (cytosine2278-C5)-methyltransferase [EC:2.1.1.311]
    K15507 MRM1, PET56; 21S rRNA (GM2251-2'-O)-methyltransferase [EC:2.1.1.-]
    K15508 MRM2; 21S rRNA (uridine2791-2'-O)-methyltransferase [EC:2.1.1.168]
    K18849 BMT2; 25S rRNA (adenine2142-N1)-methyltransferase [EC:2.1.1.286]
    K19307 BMT5; 25S rRNA (uracil2634-N3)-methyltransferase [EC:2.1.1.313]
    K19308 BMT6; 25S rRNA (uracil2843-N3)-methyltransferase [EC:2.1.1.312]
    K20095 RNMTL1; 16S rRNA (guanosine(1370)-2'-O)-methyltransferase [EC:2.1.1.-]
    K25177 ZCCHC4; rRNA N6-adenosine-methyltransferase ZCCHC4 [EC:2.1.1.-]
    K18803 HPM1; protein-histidine N-methyltransferase [EC:2.1.1.85]
    K27349 RKM2; ribosomal lysine N-methyltransferase 2 [EC:2.1.1.-]
  Others
    K15262 BCP1, BCCIP; protein BCP1
    K15266 TFB1M; dimethyladenosine transferase 1, mitochondrial [EC:2.1.1.-]
    K15263 LYER; cell growth-regulating nucleolar protein
    K12579 ISG20; interferon-stimulated gene 20 kDa protein [EC:3.1.13.1]
    K18329 ISG20L2; interferon-stimulated 20 kDa exonuclease-like 2 [EC:3.1.-.-]
    K10277 KDM8, JMJD5; [protein]-arginine 3-hydroxylase / protease [EC:1.14.11.73 3.4.-.-]
    K23310 PHF6; PHD finger protein 6
    K24445 SLFN14; protein SLFN14 [EC:3.1.-.-]
    K26142 NOPCHAP1; NOP protein chaperone 1
    K26736 PA2G4, EBP1; ERBB-3 binding protein
    K27906 METTL17, RSM22; ribosome assembly protein METTL17/RSM22, mitochondrial
    K28869 CCDC124; coiled-coil domain-containing protein 124
    K19832 NOA1; nitric oxide-associated protein 1
    K13427 NOA1; nitric oxide-associated protein 1, plant
    K28430 PSRP1; ribosome-binding factor PSRP1
    K15265 PUS5; 21S rRNA pseudouridine2819 synthase [EC:5.4.99.43]
    K15267 MTEF1; mitochondrial transcription factor 1

Prokaryotic type:
Sno RNPs
  Box C/D snoRNPs
    K14564 NOP56; nucleolar protein 56
    K04795 flpA; fibrillarin-like pre-rRNA processing protein
    K02936 RP-L7Ae, RPL7A; large subunit ribosomal protein L7Ae
  Box H/ACA snoRNPs
    K11131 DKC1, NOLA4, CBF5; H/ACA ribonucleoprotein complex subunit 4 [EC:5.4.99.-]
    K07569 gar1; RNA-binding protein
    K11130 NOP10, NOLA3; H/ACA ribonucleoprotein complex subunit 3
rRNA transcription factors
  K06204 dksA; RNA polymerase-binding transcription factor
  K02600 nusA; transcription termination/antitermination protein NusA
  K03625 nusB; transcription antitermination protein NusB
  K02601 nusG; transcription termination/antitermination protein NusG
rRNA modification factors
  16S rRNA modification factors
    K06183 rsuA; 16S rRNA pseudouridine516 synthase [EC:5.4.99.19]
    K02528 ksgA; 16S rRNA (adenine1518-N6/adenine1519-N6)-dimethyltransferase [EC:2.1.1.182]
    K03500 rsmB, sun; 16S rRNA (cytosine967-C5)-methyltransferase [EC:2.1.1.176]
    K00564 rsmC; 16S rRNA (guanine1207-N2)-methyltransferase [EC:2.1.1.172]
    K08316 rsmD; 16S rRNA (guanine966-N2)-methyltransferase [EC:2.1.1.171]
    K09761 rsmE; 16S rRNA (uracil1498-N3)-methyltransferase [EC:2.1.1.193]
    K11392 rsmF; 16S rRNA (cytosine1407-C5)-methyltransferase [EC:2.1.1.178]
    K03501 gidB, rsmG; 16S rRNA (guanine527-N7)-methyltransferase [EC:2.1.1.170]
    K03438 mraW, rsmH; 16S rRNA (cytosine1402-N4)-methyltransferase [EC:2.1.1.199]
    K07056 rsmI; 16S rRNA (cytidine1402-2'-O)-methyltransferase [EC:2.1.1.198]
    K15984 rsmJ; 16S rRNA (guanine1516-N2)-methyltransferase [EC:2.1.1.242]
    K18845 rmt, armA; 16S rRNA (guanine(1405)-N(7))-methyltransferase [EC:2.1.1.179]
    K18846 npmA; 16S rRNA (adenine(1408)-N(1))-methyltransferase [EC:2.1.1.180]
    K06442 tlyA; 23S rRNA (cytidine1920-2'-O)/16S rRNA (cytidine1409-2'-O)-methyltransferase [EC:2.1.1.226 2.1.1.227]
  23S rRNA modification factors
    K00563 rlmA1; 23S rRNA (guanine745-N1)-methyltransferase [EC:2.1.1.187]
    K14336 rlmA2; 23S rRNA (guanine748-N1)-methyltransferase [EC:2.1.1.188]
    K03218 rlmB; 23S rRNA (guanosine2251-2'-O)-methyltransferase [EC:2.1.1.185]
    K02427 rlmE, rrmJ, ftsJ; 23S rRNA (uridine2552-2'-O)-methyltransferase [EC:2.1.1.166]
    K06970 rlmF; 23S rRNA (adenine1618-N6)-methyltransferase [EC:2.1.1.181]
    K11391 rlmG; 23S rRNA (guanine1835-N2)-methyltransferase [EC:2.1.1.174]
    K00783 rlmH; 23S rRNA (pseudouridine1915-N3)-methyltransferase [EC:2.1.1.177]
    K06969 rlmI; 23S rRNA (cytosine1962-C5)-methyltransferase [EC:2.1.1.191]
    K07115 rlmJ; 23S rRNA (adenine2030-N6)-methyltransferase [EC:2.1.1.266]
    K25136 rlmK; 23S rRNA (guanine2069-N7)-methyltransferase [EC:2.1.1.264]
    K25137 rlmL; 23S rRNA (guanine2445-N2)-methyltransferase [EC:2.1.1.173]
    K12297 rlmKL; 23S rRNA (guanine2069-N7)-methyltransferase / 23S rRNA (guanine2445-N2)-methyltransferase [EC:2.1.1.264 2.1.1.173]
    K06968 rlmM; 23S rRNA (cytidine2498-2'-O)-methyltransferase [EC:2.1.1.186]
    K06941 rlmN; 23S rRNA (adenine2503-C2)-methyltransferase [EC:2.1.1.192]
    K15632 cfr; 23S rRNA (adenine-C8)-methyltransferase [EC:2.1.1.224]
    K05926 nhs; 23S rRNA (adenosine1067-2'-O)-methyltransferase [EC:2.1.1.230]
    K06442 tlyA; 23S rRNA (cytidine1920-2'-O)/16S rRNA (cytidine1409-2'-O)-methyltransferase [EC:2.1.1.226 2.1.1.227]
    K03215 rumA; 23S rRNA (uracil1939-C5)-methyltransferase [EC:2.1.1.190]
    K03212 rumB; 23S rRNA (uracil747-C5)-methyltransferase [EC:2.1.1.189]
    K06177 rluA; tRNA pseudouridine32 synthase / 23S rRNA pseudouridine746 synthase [EC:5.4.99.28 5.4.99.29]
    K06178 rluB; 23S rRNA pseudouridine2605 synthase [EC:5.4.99.22]
    K06179 rluC; 23S rRNA pseudouridine955/2504/2580 synthase [EC:5.4.99.24]
    K06180 rluD; 23S rRNA pseudouridine1911/1915/1917 synthase [EC:5.4.99.23]
    K06181 rluE; 23S rRNA pseudouridine2457 synthase [EC:5.4.99.20]
    K06182 rluF; 23S rRNA pseudouridine2604 synthase [EC:5.4.99.21]
    K00561 ermC, ermA; 23S rRNA (adenine-N6)-dimethyltransferase [EC:2.1.1.184]
    K21514 aviRb; 23S rRNA (uridine2479-2'-O)-methyltransferase [EC:2.1.1.208]
    K21515 aviRa; 23S rRNA (guanine2535-N1)-methyltransferase [EC:2.1.1.209]
    K03214 yfiF, trmG; RNA methyltransferase, TrmH family [EC:2.1.1.-]
ribosomal protein modification factors
  K03789 rimI; [ribosomal protein S18]-alanine N-acetyltransferase / [ribosomal protein L31]-L-lysine N-acetyltransferase [EC:2.3.1.266 2.3.1.338]
  K03790 rimJ; [ribosomal protein S5]-alanine N-acetyltransferase [EC:2.3.1.267]
  K05844 rimK; ribosomal protein S6--L-glutamate ligase [EC:6.3.2.-]
  K03817 rimL; ribosomal-protein-serine acetyltransferase [EC:2.3.1.-]
  K02860 rimM; 16S rRNA processing protein RimM
  K14441 rimO; ribosomal protein S12 methylthiotransferase [EC:2.8.4.4]
  K09136 ycaO; ribosomal protein S12 methylthiotransferase accessory factor
  K02687 prmA; ribosomal protein L11 methyltransferase [EC:2.1.1.-]
  K07320 prmB; ribosomal protein L3 glutamine methyltransferase [EC:2.1.1.298]
  K18850 ycfD; 50S ribosomal protein L16 3-hydroxylase [EC:1.14.11.47]
  K07584 prp; ribosomal processing cysteine protease Prp [EC:3.4.22.-]
rRNA processing factors
  K03685 rnc, DROSHA, RNT1; ribonuclease III [EC:3.1.26.3]
  K08300 rne; ribonuclease E [EC:3.1.26.12]
  K08301 rng, cafA; ribonuclease G [EC:3.1.26.-]
  K07447 ruvX; putative pre-16S rRNA nuclease [EC:3.1.-.-]
  K11145 mrnC; mini-ribonuclease III [EC:3.1.26.-]
  K22469 fau-1, aubA; ribonuclease FAU-1 [EC:3.1.26.-]
  K05985 rnmV; ribonuclease M5 [EC:3.1.26.8]
rRNA helicases
  K05591 dbpA; ATP-dependent RNA helicase DbpA [EC:5.6.2.6]
  K05592 deaD, cshA, dbpA; ATP-dependent RNA helicase DeaD [EC:5.6.2.7]
  K05590 srmB; ATP-dependent RNA helicase SrmB [EC:5.6.2.7]
  K18692 cshB; ATP-dependent RNA helicase CshB [EC:5.6.2.7]
  K29306 cshC; ATP-dependent RNA helicase CshC [EC:5.6.2.7]
GTPases
  K03595 era, ERAL1; GTPase
  K06949 rsgA, engC; ribosome biogenesis GTPase / thiamine phosphate phosphatase [EC:3.6.1.- 3.1.3.100]
  K03977 engA, der; GTPase
  K03979 obgE, cgtA, MTG2; GTPase [EC:3.6.5.-]
  K14540 rbgA; ribosome biogenesis GTPase A
  K03665 hflX; GTPase
  K06948 yqeH; 30S ribosome assembly GTPase
Other maturation factors
  K07566 tsaC, rimN, SUA5, YRDC; L-threonylcarbamoyladenylate synthase [EC:2.7.7.87]
  K01139 spoT; GTP diphosphokinase / guanosine-3',5'-bis(diphosphate) 3'-diphosphatase [EC:2.7.6.5 3.1.7.2]
  K02834 rbfA; ribosome-binding factor A
  K09748 rimP; ribosome maturation factor RimP
  K14761 rlbA, ybcJ; ribosome-associated protein
  K09710 ybeB; ribosome-associated protein
  K07042 ybeY, yqfG; probable rRNA maturation factor
  K07574 yhbY; RNA-binding protein
  K14762 yibL; ribosome-associated protein
  K09889 yjgA; ribosome-associated protein
  K03812 rmf; ribosome modulation factor
  K05808 hpf; ribosome hibernation promoting factor
  K05809 raiA; ribosome-associated inhibitor A
  K02972 sra; stationary-phase-induced ribosome-associated protein
  K06942 ychF; ribosome-binding ATPase
  K07040 yceD, ylbN; DUF177 domain-containing protein

Related small nucleolar RNAs:
Box C/D snoRNAs
  SnoRNAs involved in processing reactions
    K14483 SNORD3, U3, SNR17; small nucleolar RNA SNORD3
    K14907 SNORD12; small nucleolar RNA SNORD12
    K26291 SNORD13, U13; small nucleolar RNA SNORD13
    K14865 SNORD14, U14, SNR128; small nucleolar RNA SNORD14
    K14921 SNORD15, U15; small nucleolar RNA SNORD15
    K26292 SNORD17; small nucleolar RNA SNORD17
    K14866 SNORD18, U18, SNR18; small nucleolar RNA SNORD18
    K26293 SNORD21, U21; small nucleolar RNA SNORD21
    K26294 SNORD22, U22; small nucleolar RNA SNORD22
    K26295 SNORD23; small nucleolar RNA SNORD23
    K14867 SNORD24, U24, SNR24; small nucleolar RNA SNORD24
    K14881 SNORD32_33, U32_33, SNR55; small nucleolar RNA SNORD32/33
    K14888 SNORD34, U34, SNR62; small nucleolar RNA SNORD34
    K14899 SNORD35, U35; small nucleolar RNA SNORD35
    K14874 SNORD36, U36, SNR47; small nucleolar RNA SNORD36
    K14887 SNORD38, U38, SNR61; small nucleolar RNA SNORD38
    K14880 SNORD59, U59, SNR54; small nucleolar RNA SNORD59
    K14875 SNORD60, U60; small nucleolar RNA SNORD60
    K14919 SNORD62, U62; small nucleolar RNA SNORD62
    K14917 SNORD88; small nucleolar RNA SNORD88
    K14904 SNORD104, U104; small nucleolar RNA SNORD104
    K27110 SNORD118; small nucleolar RNA SNORD118
    K14878 SNR52; small nucleolar RNA SNR52
    K26461 SNR190; small nucleolar RNA SNR190
  SnoRNAs act as guides for 2'-O-ribose methylation
    K14869 SNORD1, SNR38; small nucleolar RNA SNORD1
    K14870 SNORD2, SNR39B; small nucleolar RNA SNORD2
    K27197 SNORD4; small nucleolar RNA SNORD4
    K27198 SNORD5; small nucleolar RNA SNORD5
    K27199 SNORD6; small nucleolar RNA SNORD6
    K14896 SNORD11, SNR70; small nucleolar RNA SNORD11
    K14906 SNORD16, U16; small nucleolar RNA SNORD16
    K14934 SNORD19; small nucleolar RNA SNORD19
    K27207 SNORD20, U20; small nucleolar RNA SNORD20
    K14882 SNORD25, U25, SNR56; small nucleolar RNA SNORD25
    K26296 SNORD26, U26; small nucleolar RNA SNORD26
    K14900 SNORD27, U27, SNR74; small nucleolar RNA SNORD27
    K26297 SNORD28, U28; small nucleolar RNA SNORD28
    K14895 SNORD29, U29; small nucleolar RNA SNORD29
    K26298 SNORD30, U30; small nucleolar RNA SNORD30
    K14893 SNORD31, U31, SNR67; small nucleolar RNA SNORD31
    K27210 SNORD37, U37; small nucleolar RNA SNORD37
    K26299 SNORD41, U41; small nucleolar RNA SNORD41
    K14892 SNORD42, U42, SNR66; small nucleolar RNA SNORD42
    K26300 SNORD43, U43; small nucleolar RNA SNORD43
    K26301 SNORD44, U44; small nucleolar RNA SNORD44
    K26302 SNORD45, U45; small nucleolar RNA SNORD45
    K14889 SNORD46, U46; small nucleolar RNA SNORD46
    K14920 SNORD47, U47; small nucleolar RNA SNORD47
    K26303 SNORD48, U48; small nucleolar RNA SNORD48
    K26304 SNORD49, U49; small nucleolar RNA SNORD49
    K26305 SNORD50, U50; small nucleolar RNA SNORD50
    K14885 SNORD51, U51, SNR39_59; small nucleolar RNA SNORD51
    K14884 SNORD52, U52; small nucleolar RNA SNORD52
    K26306 SNORD53_92; small nucleolar RNA SNORD53/92
    K26307 SNORD54, U54; small nucleolar RNA SNORD54
    K26308 SNORD55, U55; small nucleolar RNA SNORD55
    K26309 SNORD56, U56; small nucleolar RNA SNORD56
    K14877 SNORD57, U57, SNR51; small nucleolar RNA SNORD57
    K26310 SNORD58, U58; small nucleolar RNA SNORD58
    K26311 SNORD61, U61; small nucleolar RNA SNORD61
    K27111 SNORD63, U63; small nucleolar RNA SNORD63
    K27112 SNORD64; small nucleolar RNA SNORD64
    K14903 SNORD65, SNR77; small nucleolar RNA SNORD65
    K27211 SNORD66; small nucleolar RNA SNORD66
    K27212 SNORD67; small nucleolar RNA SNORD67
    K27213 SNORD68; small nucleolar RNA SNORD68
    K27214 SNORD69; small nucleolar RNA SNORD69
    K27215 SNORD70; small nucleolar RNA SNORD70
    K27216 SNORD71; small nucleolar RNA SNORD71
    K27181 SNORD72; small nucleolar RNA SNORD72
    K27208 SNORD73, U73; small nucleolar RNA SNORD73
    K14890 SNORD74, U74, SNR64; small nucleolar RNA SNORD74
    K26312 SNORD75, U75; small nucleolar RNA SNORD75
    K14886 SNORD77_80, U77_80, SNR60; small nucleolar RNA SNORD77/80
    K26313 SNORD78, U78; small nucleolar RNA SNORD78
    K26314 SNORD79, U79; small nucleolar RNA SNORD79
    K26315 SNORD81, U81; small nucleolar RNA SNORD81
    K27133 SNORD82, U82; small nucleolar RNA SNORD82
    K27134 SNORD83, U83; small nucleolar RNA SNORD83
    K27176 SNORD86, U86; small nucleolar RNA SNORD86
    K27177 SNORD87, U87; small nucleolar RNA SNORD87
    K27178 SNORD89; small nucleolar RNA SNORD89
    K26474 SNORD90; small nucleolar RNA SNORD90
    K27113 SNORD91; small nucleolar RNA SNORD91
    K27114 SNORD93; small nucleolar RNA SNORD93
    K27115 SNORD94, U94; small nucleolar RNA SNORD94
    K27116 SNORD95, U95; small nucleolar RNA SNORD95
    K27117 SNORD96, U96; small nucleolar RNA SNORD96
    K27118 SNORD97, U97; small nucleolar RNA SNORD97
    K27119 SNORD98; small nucleolar RNA SNORD98
    K27120 SNORD99; small nucleolar RNA SNORD99
    K27121 SNORD100; small nucleolar RNA SNORD100
    K27122 SNORD101, U101, snoR60; small nucleolar RNA SNORD101
    K27123 SNORD102; small nucleolar RNA SNORD102
    K27124 SNORD103, U103; small nucleolar RNA SNORD103
    K27125 SNORD105, U105; small nucleolar RNA SNORD105
    K27126 SNORD107; small nucleolar RNA SNORD107
    K27127 SNORD108; small nucleolar RNA SNORD108
    K27128 SNORD109; small nucleolar RNA SNORD109
    K27129 SNORD110, snoR14; small nucleolar RNA SNORD110
    K27130 SNORD111; small nucleolar RNA SNORD111
    K27131 SNORD112; small nucleolar RNA SNORD112
    K27132 SNORD113_114; small nucleolar RNA SNORD113/114
    K27135 SNORD116; small nucleolar RNA SNORD116
    K27136 SNORD117, SNORD83; small nucleolar RNA SNORD117
    K27137 SNORD121; small nucleolar RNA SNORD121
    K27138 SNORD123; small nucleolar RNA SNORD123
    K27139 SNORD124; small nucleolar RNA SNORD124
    K27140 SNORD125; small nucleolar RNA SNORD125
    K27141 SNORD126; small nucleolar RNA SNORD126
    K27142 SNORD127; small nucleolar RNA SNORD127
    K28452 SNORD135, ZL2; small nucleolar RNA SNORD135
    K28490 SNORD138; small nucleolar RNA SNORD138
    K28491 SNOR1; small nucleolar RNA SNOR1
    K28492 SNOR26; small nucleolar RNA SNOR26
    K28493 SNOR27; small nucleolar RNA SNOR27
    K28494 SNOR28; small nucleolar RNA SNOR28
    K28495 SNOR31; small nucleolar RNA SNOR31
    K28496 SNOR35; small nucleolar RNA SNOR35
    K28497 SNOR101; small nucleolar RNA SNOR101
    K27174 SNOR113; small nucleolar RNA SNOR113
    K27175 SNOR114, SNOR121; small nucleolar RNA SNOR114
    K28498 SNOR115; small nucleolar RNA SNOR115
    K27182 SNOR116; small nucleolar RNA SNOR116
    K27183 SNOR117; small nucleolar RNA SNOR117
    K28499 SNOR120; small nucleolar RNA SNOR120
    K28500 SNOR123; small nucleolar RNA SNOR123
    K28303 SNOR125; small nucleolar RNA SNOR125
    K28304 SNOR126; small nucleolar RNA SNOR126
    K28305 SNOR127; small nucleolar RNA SNOR127
    K28306 SNOR128; small nucleolar RNA SNOR128
    K28307 SNOR130; small nucleolar RNA SNOR130
    K28501 SNOR131_132_133; small nucleolar RNA SNOR131/132/133
    K14868 SNR13; small nucleolar RNA SNR13
    K14871 SNR40; small nucleolar RNA SNR40
    K14872 SNR41; small nucleolar RNA SNR41
    K14873 SNR45; small nucleolar RNA SNR45
    K26462 SNR48; small nucleolar RNA SNR48
    K14876 SNR50; small nucleolar RNA SNR50
    K14883 SNR57; small nucleolar RNA SNR57
    K26475 SNR63; small nucleolar RNA SNR63
    K14891 SNR65; small nucleolar RNA SNR65
    K14894 SNR68; small nucleolar RNA SNR68
    K26476 SNR69; small nucleolar RNA SNR69
    K14897 SNR71; small nucleolar RNA SNR71
    K14898 SNR72; small nucleolar RNA SNR72
    K26463 SNR73; small nucleolar RNA SNR73
    K14901 SNR75; small nucleolar RNA SNR75
    K14902 SNR76; small nucleolar RNA SNR76
    K26464 SNR78; small nucleolar RNA SNR78
    K14905 SNR79; small nucleolar RNA SNR79
Box H/ACA snoRNAs
  SnoRNAs involved in processing reactions
    K14908 SNORA73, U17; small nucleolar RNA SNORA73
    K14923 SNORA5, ACA5; small nucleolar RNA SNORA5
    K14925 SNORA11; small nucleolar RNA SNORA11
    K14927 SNORA16; small nucleolar RNA SNORA16
    K14928 SNORA50_76; small nucleolar RNA SNORA50/76
    K14929 SNORA53, ACA53; small nucleolar RNA SNORA53
    K14931 SNORA54, ACA54; small nucleolar RNA SNORA54
    K28334 SNORA63; small nucleolar RNA SNORA63
    K14932 SNORA74, U19; small nucleolar RNA SNORA74
    K14935 SNORA77, ACA63; small nucleolar RNA SNORA77
    K14936 SNORA78, ACA64; small nucleolar RNA SNORA78
    K26319 SNORA79, ACA65; small nucleolar RNA SNORA79
    K26320 SNORA80, ACA67; small nucleolar RNA SNORA80
  SnoRNAs act as guides for pseudouridynation
    K14918 SNORA1, ACA1; small nucleolar RNA SNORA1
    K14922 SNORA2_34, ACA2_34; small nucleolar RNA SNORA2/34
    K14914 SNORA3, ACA3; small nucleolar RNA SNORA3
    K26321 SNORA4, ACA4; small nucleolar RNA SNORA4
    K14910 SNORA6_62; small nucleolar RNA SNORA6/62
    K26322 SNORA7, ACA7; small nucleolar RNA SNORA7
    K26323 SNORA8, ACA8; small nucleolar RNA SNORA8
    K26324 SNORA9, ACA9; small nucleolar RNA SNORA9
    K14924 SNORA10_64; small nucleolar RNA SNORA10/64
    K28392 SNORA12, U108; small nucleolar RNA SNORA12
    K14930 SNORA13, ACA13; small nucleolar RNA SNORA13
    K14916 SNORA14, ACA14, SNR32; small nucleolar RNA SNORA14
    K26325 SNORA15, ACA15; small nucleolar RNA SNORA15
    K26326 SNORA17_43, ACA17_43; small nucleolar RNA SNORA17/43
    K26327 SNORA18, ACA18; small nucleolar RNA SNORA18
    K26328 SNORA19, ACA19; small nucleolar RNA SNORA19
    K14933 SNORA20, ACA20; small nucleolar RNA SNORA20
    K14909 SNORA21, ACA21; small nucleolar RNA SNORA21
    K26329 SNORA22, ACA22; small nucleolar RNA SNORA22
    K26330 SNORA23, ACA23; small nucleolar RNA SNORA23
    K26331 SNORA24, ACA24; small nucleolar RNA SNORA24
    K26332 SNORA25, ACA25; small nucleolar RNA SNORA25
    K28398 SNORA26; small nucleolar RNA SNORA26
    K26333 SNORA27, ACA27; small nucleolar RNA SNORA27
    K26334 SNORA28, ACA28; small nucleolar RNA SNORA28
    K28399 SNORA29, ACA29; small nucleolar RNA SNORA29
    K26335 SNORA30_37, ACA30_37; small nucleolar RNA SNORA30/37
    K26336 SNORA31, ACA31; small nucleolar RNA SNORA31
    K26337 SNORA32, ACA32; small nucleolar RNA SNORA32
    K28335 SNORA33, ACA33; small nucleolar RNA SNORA33
    K28336 SNORA35; small nucleolar RNA SNORA35
    K26338 SNORA36, ACA36; small nucleolar RNA SNORA36
    K28337 SNORA38, ACA38; small nucleolar RNA SNORA38
    K14926 SNORA40, ACA40, SNR49; small nucleolar RNA SNORA40
    K26339 SNORA41, ACA41; small nucleolar RNA SNORA41
    K26340 SNORA44, ACA44; small nucleolar RNA SNORA44
    K26341 SNORA46, ACA46; small nucleolar RNA SNORA46
    K27149 SNORA47; small nucleolar RNA SNORA47
    K26342 SNORA48, ACA48; small nucleolar RNA SNORA48
    K28338 SNORA49, ACA49; small nucleolar RNA SNORA49
    K28339 SNORA51, ACA51; small nucleolar RNA SNORA51
    K14911 SNORA52, ACA52; small nucleolar RNA SNORA52
    K27150 SNORA55, ACA55; small nucleolar RNA SNORA55
    K14912 SNORA56, ACA56; small nucleolar RNA SNORA56
    K28340 SNORA57, U99; small nucleolar RNA SNORA57
    K26343 SNORA58, ACA58; small nucleolar RNA SNORA58
    K28341 SNORA59, ACA59; small nucleolar RNA SNORA59
    K26344 SNORA60_71, ACA60, U71; small nucleolar RNA SNORA60/71
    K26345 SNORA61, ACA61; small nucleolar RNA SNORA61
    K28342 SNORA65, U65; small nucleolar RNA SNORA65
    K26358 SNORA66, U66; small nucleolar RNA SNORA66
    K26359 SNORA67, U67; small nucleolar RNA SNORA67
    K26360 SNORA68, U68; small nucleolar RNA SNORA68
    K26361 SNORA69, U69; small nucleolar RNA SNORA69
    K14879 SNORA70, U70; small nucleolar RNA SNORA70
    K26362 SNORA72, U72; small nucleolar RNA SNORA72
    K26363 SNORA75, U23; small nucleolar RNA SNORA75
    K28343 SNORA81; small nucleolar RNA SNORA81
    K27151 SNORA84; small nucleolar RNA SNORA84
    K28502 SNOR74; small nucleolar RNA SNOR74
    K28503 SNOR77; small nucleolar RNA SNOR77
    K28285 SNOR80; small nucleolar RNA SNOR80
    K28286 SNOR86; small nucleolar RNA SNOR86
    K28287 SNOR97; small nucleolar RNA SNOR97
    K28505 SNOR100; small nucleolar RNA SNOR100
    K28288 SNOR103; small nucleolar RNA SNOR103
    K27173 SNOR105_108; small nucleolar RNA SNOR105/108
    K28289 SNOR111; small nucleolar RNA SNOR111
    K28290 SNOR134; small nucleolar RNA SNOR134
    K28291 SNOR135; small nucleolar RNA SNOR135
    K28292 SNOR136; small nucleolar RNA SNOR136
    K28293 SNOR137; small nucleolar RNA SNOR137
    K28294 SNOR143; small nucleolar RNA SNOR143
    K28295 SNOR144; small nucleolar RNA SNOR144
    K28296 SNOR145; small nucleolar RNA SNOR145
    K26478 SNR8; small nucleolar RNA SNR8
    K26479 SNR10; small nucleolar RNA SNR10
    K26465 SNR35; small nucleolar RNA SNR35
Other snoRNA
  K14576 RMRP; small nucleolar RNA MRP
  K26477 NME1; small nucleolar RNA MRP
